MNXR101241: Lumisterol 3 formation

Reaction: lumisterol 3 (MNXM19109) = previtamin D3 (MNXM727723)
Mass and charge balanced.
Compounds:
- lumisterol 3 (MNXM19109; chebi:166836), C27H44O, charge 0, SMILES CC(C)CCC[C@@H](C)[C@H]1CC[C@H]2C3=CC=C4C[C@@H](O)CC[C@@]4(C)[C@@H]3CC[C@]12C
- previtamin D3 (MNXM727723; chebi:8403), C27H44O, charge 0, SMILES CC1=C(/C=C\C2=CCC[C@]3(C)[C@@H]([C@H](C)CCCC(C)C)CC[C@@H]23)C[C@@H](O)CC1

The same reaction in each source database:
- BiGG LS3 (Lumisterol 3 formation): Lumisterol 3 = Previtamin D3
- VMH LS3: Previtamin D3 => Lumisterol 3
